RYK: pathway-derived functional interactions
Reactome functional interaction network. Organism: Homo sapiens.

- RYK is functionally linked, without direction, to [same complex, shared input] FZD8, VANGL2, WNT1, WNT3, WNT3A, WNT5A.